Glt8d1: innate immunity interactions
Curated in InnateDB. Organism: Mus musculus.

- Complex of 291 interactors (physical association; G3bp1 rna, Mug1 rna, Sepsecs rna, Kif24 rna, Rtn3 rna, Tmem210 rna, Bpifb5 rna, Bcas1 rna, Mamld1 rna, 4933411K16Rik rna, Mfge8 rna, Tead3 rna, Cope rna, P4htm rna, Dnttip1 rna, Rab11fip2 rna, Dnajc10 rna, Src rna, Fbxo28 rna, Fstl4 rna, Mrpl15 rna, Zc3h10 rna, Mob3b rna, Mt4 rna, Bdkrb1 rna, Hmox1 rna, 6030452D12Rik rna, Ubr3 rna, Ikbke rna, Ctnna1 rna, Dcaf7 rna, Kndc1 rna, Camk1g rna, Dcaf5 rna, Hira rna, Ranbp2 rna, Kpnb1 rna, Mink1 rna, BC025446 rna, 1700019G17Rik rna, Ddx17 rna, Taar9 rna, Pgf rna, Mapk8ip2 rna, Rps2 rna, Slc25a4 rna, Chid1 rna, Slc25a1 rna, Pycrl rna, Tmprss3 rna, Gm6460 rna, Draxin rna, Tnxb rna, Fus rna, Rangap1 rna, Stk17b rna, Gtpbp6 rna, Fgfr4 rna, Miox rna, 2310061C15Rik rna, Tnrc6c rna, Nlrc5 rna, Epn1 rna, Dlst rna, Neu1 rna, Asb13 rna, Rere rna, Luc7l2 rna, Srsf1 rna, Ccnc rna, Ebf4 rna, Chd4 rna, Mknk2 rna, Hadh rna, Scarf2 rna, 2310036O22Rik rna, Acsf2 rna, Cxcr4 rna, Ddi2 rna, Mtch2 rna, Zfp692 rna, Ifngr2 rna, March6 rna, Rundc3a rna, Snhg3 rna, Kpna2 rna, Sox15 rna, BC005537 rna, Hdac10 rna, Pcsk7 rna, Npm3 rna, Pfkl rna, Gabarap rna, Serpina10 rna, Ddx51 rna, Sdk2 rna, Csnk1g2 rna, Pi4ka rna, Rnf115 rna, Sumo3 rna, Gnpat rna, Masp2 rna, Tbrg4 rna, Vamp2 rna, Sdf2l1 rna, Alg9 rna, Cth rna, Parvg rna, Tssk5 rna, Sh3rf1 rna, Zranb2 rna, Sec24c rna, Recql5 rna, Psmd6 rna, Parl rna, Rsl24d1 rna, Rnf5 rna, Mdn1 rna, Rab4b rna, Rexo1 rna, Thumpd3 rna, Atp13a2 rna, Pou2af1 rna, Timm23 rna, Chd3 rna, Tmbim6 rna, Ifrd2 rna, Srsf5 rna, Gnas rna, Smg5 rna, Hnrnpab rna, Mal rna, Pex19 rna, Srpr rna, Rnf4 rna, Olfr1163 rna, Traf2 rna, Bap1 rna, Aspa rna, Shisa5 rna, Acaca rna, Ddx50 rna, Olfr684 rna, Rbx1 rna, Coq6 rna, Dtnb rna, Eif4g1 rna, Morc2a rna, Opn5 rna, Anapc2 rna, Lrrc33 rna, Rabggtb rna, Pdia6 rna, Tcf3 rna, Glt8d1 rna, Wdr61 rna, Inhbb rna, Adnp2 rna, Ilf3 rna, Ubp1 rna, Ranbp3 rna, R3hdm1 rna, Mcm7 rna, Xrn2 rna, Hiat1 rna, Mcm4 rna, Pa2g4 rna, P2rx4 rna, Dand5 rna, Slc29a1 rna, Elovl1 rna, Ccna2 rna, Rbm38 rna, Dtymk rna, Appbp2 rna, ORF61 rna, Mef2d rna, Mkrn1 rna, Tkt rna, Ddx49 rna, Dgkz rna, Amy1 rna, Nat10 rna, Ankzf1 rna, Cabin1 rna, Ptp4a2 rna, Lactb2 rna, Pml rna, Imp3 rna, Polr2d rna, Bst2 rna, Emd rna, 2010204K13Rik rna, D4Wsu53e rna, Lrrc71 rna, Rcl1 rna, Arhgap23 rna, Ahcy rna, Bhlhe40 rna, Cyb5r1 rna, Bag3 rna, Ivns1abp rna, Lphn1 rna, Ak2 rna, Spcs3 rna, Tug1 rna, Nedd8 rna, B4galt1 rna, Pitpnm2 rna, 2410001C21Rik rna, Actc1 rna, Rasal1 rna, Rnf123 rna, TDPOZ1 rna, 1300001I01Rik rna, Xrcc6bp1 rna, Rer1 rna, Cyb5b rna, Pcnp rna, Stmn1 rna, Nup62 rna, Gna11 rna, Ncapd2 rna, Dpp7 rna, Vipas39 rna, Arfgap1 rna, Cd72 rna, Mll2 rna, Klhdc2 rna, Mll3 rna, Rmnd1 rna, 2810008D09Rik rna, Wdr77 rna, Slc35c2 rna, Tlk2 rna, Pdcd6 rna, Irf3 rna, Rgl2 rna, Rrnad1 rna, Clk1 rna, BC005624 rna, Zcchc17 rna, Fermt3 rna, Dync1li1 rna, Ing4 rna, Ace rna, Mettl22 rna, Tef rna, Dnaja3 rna, Pafah1b3 rna, Pdcd11 rna, Atp2a1 rna, Sall1 rna, Ctsa rna, Atg4d rna, Rbm6 rna, Slc25a12 rna, Psmb7 rna, Dctn2 rna, Ino80 rna, Chtop rna, Fbxl3 rna, Bmi1 rna, Csnk1d rna, Arl1 rna, Clcn4-2 rna, Tuba3a rna, Oxct1 rna, Trim25 rna, Tbc1d23 rna, Pnp rna, Mbtd1 rna, Trim11 rna, Akt3 rna, Kif1c rna, Prpsap1 rna, Smap2 rna, Larp1 rna, Olfr456 rna, Supt4h1 rna, Spata2 rna, Uhrf1bp1l rna, Sae1 rna). rna immunoprecipitation, B cell, spleen, PMID 23553835